Reaction: beta-D-glucose + D-cellobiose = D-cellotriose + H2O
Mass and charge balanced.

The same reaction in each source database:
- ModelSEED: H2O + Cellotriose = CELB + beta-D-Glucose

Names: R06105; glucan 1,4-beta-glucosidase
EC numbers: 3.2.1.74 (glucan 1,4-beta-glucosidase)
Source identifiers: ModelSEED rxn15586
MetaNetX MNXR173469
